MAP kinase-interacting serine/threonine-protein kinase 1 (gene MKNK1, UniProt Q9BUB5, HMDBP01482, locus 1p33); also called MAP kinase signal-integrating kinase 1, Mnk1

Organism: Homo sapiens
EC: 2.7.11.1
Location: Nucleus; Isoform 3:Cytoplasm
General function: Involved in protein serine/threonine kinase activity
Specific function: May play a role in the response to environmental stress and cytokines. Appears to regulate transcription by phosphorylating EIF4E, thus increasing the affinity of this protein for the 7-methylguanosine-containing mRNA cap
Domains: Pkinase (PF00069)

Associated metabolites:
Magnesium; Adenosine triphosphate; ADP

Gene Ontology:
Function: purine nucleotide binding; protein kinase activity; protein serine/threonine kinase activity; transferase activity, transferring phosphorus-containing groups; transferase activity; kinase activity; nucleoside binding; purine nucleoside binding; adenyl nucleotide binding; adenyl ribonucleotide binding; atp binding; binding; catalytic activity; nucleotide binding
Process: regulation of translation; posttranscriptional regulation of gene expression; metabolic process; protein amino acid phosphorylation; phosphorus metabolic process; regulation of macromolecule metabolic process; regulation of gene expression; regulation of biological process; biological regulation; cellular metabolic process; biopolymer metabolism; biopolymer modification; protein modification; physiological process; metabolism; macromolecule metabolism; response to stress; phosphate metabolic process; regulation of metabolic process; phosphorylation; response to stimulus

References:
PMID 15489334, PMID 16710414, PMID 18669648, PMID 17344846, PMID 11463832, PMID 9155018, PMID 15350534, PMID 9878069